RASA4B (Homo sapiens): relations recorded in Comparative Toxicogenomics Database

RASA4B is affected by BKM120 [PMID 36139627]; Glyphosate [PMID 31295307]; N(alpha)-methyl-L-tryptophan [PMID 31054353]; acrylamide [PMID 32763439]; aristolochic acid A [PMID 33212167]; bisphenol A [PMID 31601247]; doxorubicin [PMID 29803840]; fulvestrant [PMID 31601247]; niclosamide [PMID 36318118]; sotorasib [PMID 36139627]; trametinib [PMID 36139627].